anthraniloyl-[AnaPS NRPS] (cpd48598) in ModelSEED biochemistry

formula C21H31N4O9PR2S, charge 0; SMILES *[NH2+][C@@H](COP(=O)([O-])OCC(C)(C)[C@@H](O)C(=O)NCCC(=O)NCCSC(=O)c1ccccc1N)C(*)=O

MetaCyc Anthraniloyl-AnaPS

Formed in:
- 2-aminobenzoyl-AMP + an [aryl-carrier-protein] domain within AnaPS NRPS <=> AMP + H+ + anthraniloyl-[AnaPS NRPS] (rxn57843)
Consumed in:
- L-Tryptophan + anthraniloyl-[AnaPS NRPS] <=> H2O + (R)-benzodiazepine dione + an [aryl-carrier-protein] domain within AnaPS NRPS (rxn58120)